MNXR175686: R186-RXN.c

Reaction: thiosulfate (MNXM1094289) + Acceptor (MNXM8975) = trithionate (MNXM1871) + a reduced two electron carrier (MNXM36) + sulfite (MNXM726339)
Not balanced or not checked.
Compounds:
- thiosulfate (MNXM1094289; chebi:33542), HO3S2, charge -1, SMILES [H]SS(=O)(=O)[O-]
- Acceptor (MNXM8975; keggC:C00028)
- trithionate (MNXM1871; chebi:15987), O6S3, charge -2, SMILES O=S(=O)([O-])SS(=O)(=O)[O-]
- a reduced two electron carrier (MNXM36; metacycM:Donor-H2), H4*, charge 0, SMILES [H][*]([H])([H])[H]
- sulfite (MNXM726339; chebi:17359), O3S, charge -2, SMILES O=S([O-])[O-]

The same reaction in each source database:
- ModelSEED rxn20677 (R186-RXN.c): Sulfite + Trithionate + Donor-H2 = H2S2O3 + Acceptor
